A KEGG ortholog group

Reactions catalysed
- 2 Reduced rubredoxin + NAD+ + H+ <=> 2 Oxidized rubredoxin + NADH (R02000)

Pathways
- Fatty acid degradation (map00071)

Functional classification
- Enzymes > 1. Oxidoreductases > 1.18  Acting on iron-sulfur proteins as donors > 1.18.1  With NAD+ or NADP+ as acceptor > 1.18.1.1  this ortholog

Name of this ortholog: rubredoxin---NAD+ reductase
KEGG ortholog K21738
Symbol: alkT
EC: 1.18.1.1

Cross-references
- COG: COG0446
- GO: 0015044

References
- Eggink G et al. Rubredoxin reductase of Pseudomonas oleovorans. Structural relationship to other flavoprotein oxidoreductases based on one NAD and two FAD fingerprints. J Mol Biol 212:135-42 (1990) PMID:2319593
- Enzymatic -oxidation. VI. Isolation of homogeneous reduced diphosphopyridine nucleotide-rubredoxin reductase. J Biol Chem 247:2109-16 (1972) PMID:4335861
